Pathway figure: Environmental Factors-Induced Oxidative Stress: Hormonal and Molecular Pathway Disruptions in Hypogonadism and Erectile Dysfunction
Paper: Environmental Factors-Induced Oxidative Stress: Hormonal and Molecular Pathway Disruptions in Hypogonadism and Erectile Dysfunction. Shubhadeep Roychoudhury, et al. Antioxidants (Basel). 2021 Jun;10(6):837. PMC8225220, F2

Caption: Probable mechanism of association of pesticide-induced ROS with hypogonadism and ED. Diazinon enhances LTH levels, which in turn lowers the activity of LH. Diazinon also stimulates producing serotonin that inhibits the action of both LH and FSH, thereby decreasing testosterone levels. Chlorpyrifos can reduce the activity of AChE in the hypothalamus. Consequently, the entire HPG axis is disrupted, leading to reduced testosterone production. Chlorpyrifos also reduces the concentration of sialic acid, which then inhibits Leydig cells. Cypermethrin disrupts the HPG axis by inhibiting the activity of the hypothalamus. Organophosphorus pesticides diazinon and chlorpyrifos, as well as pyrethroid pesticide cypermethrin, cause a decline in the antioxidant enzyme activity, thereby enhancing ROS generation. ROS causes lipid peroxidation and DNA damage, which inhibits the activity of Leydig cells, followed by reduced testosterone synthesis. Reduction in testosterone levels brings about the inactivity of the NOS enzyme, which ultimately leads to ED. Red arrows represent the increase and decrease of the respective substances, which have a negative impact on testosterone production, leading to hypogonadism and ED. (LTH: luteotropic hormone, AChE: acetylcholinesterase, GnRH: gonadotropin-releasing hormone, LH: luteinizing hormone, FSH: follicle-stimulating hormone, SOD: superoxide dismutase, NOS: nitric oxide synthase, ED: erectile dysfunction, ROS: reactive oxygen species).
